# Rab-like protein 2
KEGG ortholog K07931
Symbol: RABL2

Functional classification:
- KEGG Orthology (KO) > Brite Hierarchies > Protein families: signaling and cellular processes > Cilium and associated proteins
- KEGG Orthology (KO) > Brite Hierarchies > Protein families: signaling and cellular processes > GTP-binding proteins
- Cilium and associated proteins > Primary cilia and associated proteins > Other primary cilia associated proteins
- GTP-binding proteins > Small (monomeric) G-proteins > Rab Family > Rab-like

Genes in model organisms:
- Homo sapiens (human): RABL2B, RABL2A
- Mus musculus (house mouse): Rabl2
- Rattus norvegicus (rat): Rabl2
- Danio rerio (zebrafish): rabl2

References:
- Lo JC et al. RAB-like 2 has an essential role in male fertility, sperm intra-flagellar transport, and tail assembly. PLoS Genet 8:e1002969 (2012) PMID:23055941
